Mutation Hotspots in the Beta-Catenin Gene: Lessons from the Human Cancer Genome Databases
Mutation Hotspots in the β-Catenin Gene: Lessons from the Human Cancer Genome Databases. Sewoon Kim, et al. Mol Cells. 2019 Jan 31;42(1):8-16. PMC6354055, Fig. 1

(A) Wnt-off. In the absence of Wnt stimulation, β-catenin is phosphorylated by CK1α and GSK3β followed by ubiquitin-proteasome mediated proteolysis. (B) Wnt-on. Upon Wnt stimulation, the destruction complex is not functional, so the β-catenin protein is translocated into the nucleus and acts as a transcriptional co-activator to regulate oncogenic target genes. APC, Adenomatous polyposis; DVL, Disheveled.

Automatic matches of the figure's words to Homo sapiens gene names (unchecked): GSK3B, CTNNB1, APC, LEF1
